Organism: Caenorhabditis briggsae

Sub-pathway: 5-amino-1-(5-phospho-D-ribosyl)imidazole-4-carboxamide from 5-amino-1-(5-phospho-D-ribosyl)imidazole-4-carboxylate
Step 2 of 2: Adenylosuccinate lyase, gene adsl-1, UniProt Q60Q90, EC 4.3.2.2
  N(6)-(1,2-dicarboxyethyl)-AMP = fumarate + AMP [RHEA:16853]
  (2S)-2-[5-amino-1-(5-phospho-beta-D-ribosyl)imidazole-4-carboxamido]succinate = 5-amino-1-(5-phospho-beta-D-ribosyl)imidazole-4-carboxamide + fumarate [RHEA:23920]

Pathway: IMP biosynthesis via de novo pathway (purine metabolism) in Caenorhabditis briggsae.
